MNXR173445: UDP-N-acetyl-D-glucosamine:chitin 4-beta-N-acetylglucosaminyl-transferase

Reaction: UDP (MNXM1102128) + Chitin (MNXM46301) = UDP-N-acetyl-alpha-D-glucosamine (MNXM1104529)
Not balanced or not checked.
EC numbers: 2.4.1.16 (chitin synthase)

The same reaction in each source database:
- ModelSEED rxn15558 (UDP-N-acetyl-D-glucosamine:chitin 4-beta-N-acetylglucosaminyl-transferase; R06028): UDP-N-acetylglucosamine = UDP + Chitin
